tautomycin biosynthetic gene cluster from Streptomyces spiroverticillatus (MIBiG BGC0000159)

Organism: Streptomyces spiroverticillatus (NCBI taxon 67366)
Biosynthetic class: PKS, Type I
Locus: EF990140.1. Evidence linking the locus to the compound: Knock-out studies
Annotation: completeness complete, quality questionable.

Compounds
tautomycin: C41H66O13, 766.4503 Da; SMILES C[C@@H]1CC[C@@]2(CC[C@@H]([C@@H](O2)[C@H](C)CC[C@@H]([C@H](C)C(=O)C[C@H]([C@@H]([C@@H](C(C)C)OC(=O)C[C@H](C3=C(C(=O)OC3=O)C)O)OC)O)O)C)O[C@H]1CC[C@H](C)C(=O)C; bioactivity: antibacterial, antifungal, cytotoxic, inhibitor; database ids pubchem:3034761

Genes, in cluster order
ABW96537.1 (226 aa, - strand): conserved hypothetical protein
ABW96536.1 (120 aa, - strand): hypothetical protein
ABW96535.1 (208 aa, - strand): hypothetical protein
ABW96534.1 (237 aa, - strand): putative dehydrogenase. predicted role: biosynthetic, additional
ABW96533.1 (589 aa, + strand): putative MOSC ferredoxin--oxidoreductase. predicted role: other
ABW96532.1 (231 aa, + strand): hypothetical protein
ttmF (ABW96538.1; 429 aa, + strand): putative regulatory protein. predicted role: regulatory
ttmG (ABW96539.1; 176 aa, - strand): putative decarboxylase. predicted role: biosynthetic, additional
ttmH (ABW96540.1; 5770 aa, - strand): type I modular polyketide synthase. predicted role: biosynthetic; domain order PKS_KS(Modular-KS) - PKS_AT - PKS_DH - PKS_KR - PKS_PP - PKS_KS(Modular-KS) - PKS_AT - PKS_DH - PKS_ER - PKS_KR - PKS_PP - PKS_KS(Modular-KS) - PKS_AT - PKS_DH - PKS_KR - PKS_PP - Thioesterase
ttmI (ABW96541.1; 5710 aa, - strand): type I modular polyketide synthase. predicted role: biosynthetic; domain order PKS_KS(Modular-KS) - PKS_AT - PKS_DH - PKS_ER - PKS_KR - PKS_PP - PKS_KS(Modular-KS) - PKS_AT - PKS_KR - PKS_PP - PKS_KS(Modular-KS) - PKS_AT - PKS_DH - PKS_ER - PKS_KR - PKS_PP
ttmJ (ABW96542.1; 10827 aa, - strand): type I modular polyketide synthase. role: scaffold biosynthesis (shown by knock-out); domain order PKS_AT - PKS_PP - PKS_KS(Modular-KS) - PKS_AT - PKS_DH - PKS_KR - ACP - PKS_KS(Modular-KS) - PKS_AT - PKS_KR - PKS_PP - PKS_KS(Modular-KS) - PKS_AT - PKS_DH - PKS_KR - PKS_PP - PKS_KS(Modular-KS) - PKS_AT - PKS_DH - PKS_KR - ACP - PKS_KS(Modular-KS) - PKS_AT - PKS_DH - PKS_ER - PKS_KR - ACP - PKS_KS(Modular-KS) - PKS_AT - PKS_KR - PKS_PP
ttmK (ABW96543.1; 456 aa, + strand): type B carboxylesterase. role: scaffold biosynthesis (shown by knock-out)
ttmL (ABW96544.1; 190 aa, - strand): conserved hypothetical protein
ttmE (ABW96557.1; 361 aa, - strand): phosphatase, methoxymalonyl-ACP biosynthesis protein. predicted role: biosynthetic, additional; domain order FkbH
ttmA (ABW96553.1; 373 aa, - strand): acyl-CoA dehydrogenase. role: precursor biosynthesis (shown by knock-out); domains Acyl-CoA_dh_N, Acyl-CoA_dh_M, Acyl-CoA_dh_1
ttmD (ABW96556.1; 84 aa, - strand): acyl-carrier protein. predicted role: biosynthetic, additional; domain order PP-binding
ttmB (ABW96554.1; 289 aa, - strand): 3-hydroxyacyl-CoA dehydrogenase. predicted role: biosynthetic, additional
ttmC (ABW96555.1; 218 aa, - strand): O-methyl transferase. predicted role: biosynthetic, additional; domains Methyltransf_3, PCMT
ttmM (ABW96545.1; 353 aa, - strand): hydroxylase. role: tailoring (shown by knock-out); domain order TauD
ttmN (ABW96546.1; 368 aa, - strand): conserved hypothetical protein
ttmO (ABW96547.1; 314 aa, - strand): probable citrate lyase beta subunit
ttmP (ABW96548.1; 407 aa, - strand): acyl-CoA transferases/carnitine. role: scaffold biosynthesis (shown by knock-out)
ttmQ (ABW96549.1; 351 aa, + strand): predicted transcriptional regulator protein
ttmR (ABW96550.1; 467 aa, - strand): MmgE/PrpD family protein. role: scaffold biosynthesis (shown by knock-out)
ttmS (ABW96551.1; 274 aa, - strand): cyclase
ttmT (ABW96552.1; 257 aa, - strand): probable thioesterase. predicted role: biosynthetic, additional; domain order Thioesterase
ABW96529.1 (90 aa, - strand): hypothetical protein
ABW96530.1 (195 aa, + strand): hypothetical protein
ABW96531.1 (129 aa, + strand): hypothetical protein

Assembly line
Module 0 on ttmJ (PKS modular starter): acyltransferase - ACP
Module 1 on ttmJ (PKS modular): ketosynthase - acyltransferase - dehydratase - ketoreductase - ACP
Module 2 on ttmJ (PKS modular): ketosynthase - acyltransferase - ketoreductase - ACP
Module 3 on ttmJ (PKS modular): ketosynthase - acyltransferase - dehydratase - ketoreductase - ACP
Module 4 on ttmJ (PKS modular): ketosynthase - acyltransferase - ketoreductase - ACP
Module 5 on ttmJ (PKS modular): ketosynthase - acyltransferase - dehydratase - enoylreductase - ketoreductase - ACP
Module 6 on ttmJ (PKS modular): ketosynthase - acyltransferase - ketoreductase - ACP
Module 7 on ttmI (PKS modular): ketosynthase - acyltransferase - dehydratase - enoylreductase - ketoreductase - ACP
Module 8 on ttmI (PKS modular): ketosynthase - acyltransferase - ketoreductase - ACP
Module 9 on ttmI (PKS modular): ketosynthase - acyltransferase - dehydratase - enoylreductase - ketoreductase - ACP
Module 10 on ttmH (PKS modular): ketosynthase - acyltransferase - ketoreductase - ACP
Module 11 on ttmH (PKS modular): ketosynthase - acyltransferase - dehydratase - enoylreductase - ketoreductase - ACP
Module 12 on ttmH (PKS modular): ketosynthase - acyltransferase - thioesterase - ACP

References: PMID 16707708, PMID 18708355, PMID 19281218